# BREAKFIELD_PREDICTED_XXX-MIR842X1

Organism: Arabidopsis thaliana
Source: PlantGSEA

Predicted targets of ath-miR842 according to Breakfield et al., Genome Research 2011.

Genes (22):
AT1G52060, AT1G52070, AT1G52100, AT1G52110, AT1G52120, AT1G52130, AT1G57570, AT1G60130, AT1G61230, AT2G25980, AT4G16830, AT4G38660, AT5G28520, AT5G35940, AT5G35950, AT5G38540, AT5G38550, AT5G49850, AT5G49870, JAL31, LOS2, RS2Z33

Collection: other
